Reaction: diphosphate + a [SAMP] C-terminal glycine + a 2-thiouridine34 in tRNA + AMP = thiocarboxyglycine residue + a uridine34 in tRNA + ATP + H2O
Not balanced or not checked.

The same reaction in each source database:
- MetaCyc: a thiocarboxylated [SAMP] C-terminal glycine + a uridine34 in tRNA + ATP + H2O => a [SAMP] C-terminal glycine + a 2-thiouridine34 in tRNA + AMP + diphosphate + 2 H+

Names: tRNA-uridine 2-sulfurtransferase
EC numbers: 2.8.1.13 (tRNA-uridine 2-sulfurtransferase)
Source identifiers: MetaCyc RXN-18693
MetaNetX MNXR164033
